Pathway figure: Phosphodiesterase 1 (PDE1) regulated cAMP and cGMP signaling pathway in cancer and neurological disorders
Paper: Role of phosphodiesterase 1 in the pathophysiology of diseases and potential therapeutic opportunities. Arun Samidurai, et al. Pharmacol Ther. ;226:107858-107858. PMC8815087, F4
Text mining of the figure suggests these Homo sapiens genes: PDE1B, BDNF, NACA2, CNP, UHRF1

Caption: PDE1A1 activation leads to upregulation of ubiquitin-like protein, containing PHD and RING finger domains 1 (UHRF1) in melanoma cells and in lymphoblastic leukemia cancer. Targeted inhibition of PDE1A and PDE1C increases p27Kip1 and downregulates cyclin D1 (CD1) through cGMP-PKG dependent mechanism and results in cell cycle arrest at G1 stage. PDE1B inhibition activates cAMP response element-binding protein (CREB) through cAMP accumulation and regulates brain-derived neurotrophic factor (BDNF) which results in neuronal survival and reduction of beta amyloid plaques in Alzheimer and Parkinson disease. Inhibition of PDE1B may improve cognitive function and memory impairment.
